A biochemical reaction

[Equation]
Geranylgeranyl diphosphate <=> Bonnadiene + Diphosphate

[Compounds]
  Diphosphate (C00013, H4P2O7)
  Geranylgeranyl diphosphate (C00353, C20H36O7P2)
  Bonnadiene (C22897, C20H32)

Name of this reaction: geranylgeranyl-diphosphate diphosphate-lyase (cyclizing, bonnadiene-formimg)
KEGG reaction R13295

[Enzymes]
  bonnadiene synthase (EC 4.2.3.223)
